Pathway figure: MicroRNA chemical modifications in post-transcriptional gene silencing and human diseases
Paper: MicroRNA chemical modifications in post-transcriptional gene silencing and human diseases. Amin Alaei, et al. Mol Ther Nucleic Acids. 2025 Dec 09;36(4). PMC12744855, F6
Possible Homo sapiens genes, matched automatically to the figure's text: ADAR, ERVW-4, SND1, APP, AAAS, AAA1

Caption: RNA editing in miRNAs: Influence on biogenesis and target specificityThe figure depicts the biogenesis pathway of miRNAs, emphasizing the role of RNA editing, specifically adenosine-to-inosine (A-to-I) editing, in regulating miRNA processing, stability, and target specificity.229 The process begins in the nucleus, where RNA Pol II transcribes the miRNA gene to generate pri-miRNA. A-to-I editing can occur on pri-miRNA or pre-miRNA, modifying their structure and function and impacting miRNA processing. Edited miRNAs may be degraded or undergo altered processing, which can affect their maturation. (1) A-to-I editing by ADAR on pri-miRNA inhibits the pre-miRNA generation and leads to the degradation of pri-miRNA by TSN. (2) A-to-I editing on pri-miRNA might lead to retargeting. After complete processing of pri-miRNA to mature miRNA, this modification can alter the target specificity of miRNAs and lead to the regulation of different sets of genes. (3) A-to-I editing on pri- or pre-miRNA eventually impedes the RISC and Ago assembly and generation of mature miRNA. RNA Pol II, RNA polymerase II; DGCR8, DiGeorge syndrome critical region 8; AGO, Argonaute; RISC, RNA-induced silencing complex; ADAR, adenosine deaminases acting on RNA; TSN, Tudor-SN
